hsd11b2 (ZFIN:ZDB-GENE-030131-6030)
GO-CAM causal activity model. Organism: Danio rerio.

Annotated activities:
- hsd11b2 has 11-beta-hydroxysteroid dehydrogenase (NADP+) activity [sequence similarity: PMID 15358559]
- hsd11b2 acts causally upstream of or within multicellular organismal response to stress [direct assay: PMID 23349977]
- hsd11b2 acts causally upstream of or within cortisol metabolic process [direct assay: PMID 23042946]